MIBiG BGC0001869: griseoluteic acid, demethoxygriseoluteic acid, phenaszentine A, phenaszentine C and 2 more

Organism: Xenorhabdus szentirmaii DSM 16338 (NCBI taxon 1427518)
Biosynthetic class: other, phenazine; NRPS, Type I
Locus: NIBV01000002.1, positions 1256653-1268444. Evidence linking the locus to the compound: Heterologous expression; Gene expression correlated with compound production; Knock-out studies
Annotation: completeness complete, quality questionable.

Compounds
griseoluteic acid: SMILES COC1=CC=C(C2=NC3=CC=CC(=C3N=C12)C(=O)O)CO; bioactivity: antibacterial; structure evidence: NMR; Mass spectrometry; database ids pubchem:120266
demethoxygriseoluteic acid: SMILES C1=CC(=C2C(=C1)N=C3C(=N2)C=CC=C3C(=O)O)CO; structure evidence: NMR; Mass spectrometry; Chemical derivatisation; database ids pubchem:101965688
phenaszentine A: C19H19N3O4, 353.1376 Da; SMILES O=C([C@H](C(C)C)N)OCC1=CC=CC2=NC3=C(C(O)=O)C=CC=C3N=C21; bioactivity: antibacterial; structure evidence: Mass spectrometry; X-ray crystallography; Total synthesis
phenaszentine C: C21H23N3O5, 397.1638 Da; SMILES O=C([C@H](CC(C)C)N)OCC1=CC=C(OC)C2=NC3=C(C(O)=O)C=CC=C3N=C21; bioactivity: antibacterial; structure evidence: NMR; Mass spectrometry; Chemical derivatisation
phenaszenketide C: C20H16N2O3, 332.1161 Da; SMILES O=C(C=C1C)CC(C1)C2=CC=CC3=NC4=C(C(O)=O)C=CC=C4N=C32; structure evidence: NMR; Mass spectrometry
phenaszenketide D: C18H14N2O4, 322.0954 Da; SMILES O=C(C)/C=C/C1=CC=C(OC)C2=NC3=C(C(O)=O)C=CC=C3N=C21; structure evidence: NMR; Mass spectrometry

Uses the phenazine produced in BGC0001868 as precursor

Genes, in cluster order
Xsze_03174 (PHM32428.1; 129 aa, + strand): glyoxalase
Xsze_03175 (PHM32429.1; 161 aa, + strand): phenazine biosynthesis protein PhzB. predicted role: biosynthetic; domains phzB
Xsze_03176 (PHM32430.1; 213 aa, + strand): putative pyrodoxamine 5'-phosphate oxidase
Xsze_03177 (PHM32431.1; 365 aa, + strand): hypothetical protein. predicted role: biosynthetic, additional; domain order AMP-binding
Xsze_03178 (PHM32432.1; 465 aa, + strand): 5-carboxymethyl-2-hydroxymuconate semialdehyde dehydrogenase. predicted role: biosynthetic, additional; domains Aldedh; EC 1.2.1.8
Xsze_03179 (PHM32433.1; 229 aa, + strand): tellurite resistance protein TehB
Xsze_03180 (PHM32434.1; 477 aa, + strand): MFS family major facilitator transporter. predicted role: transport
Xsze_03181 (PHM32435.1; 263 aa, + strand): 3-ketoacyl-ACP-reductase CylG. predicted role: biosynthetic, additional; domain order PKS_KR
Xsze_03182 (PHM32436.1; 385 aa, + strand): acyl-CoA dehydrogenase. predicted role: biosynthetic, additional
Xsze_03183 (PHM32437.1; 498 aa, + strand): Amino acid adenylation. predicted role: biosynthetic, additional; domain order AMP-binding
Xsze_03184 (PHM32438.1; 81 aa, + strand): hypothetical protein. predicted role: biosynthetic, additional; domain order PCP
Xsze_03185 (PHM32439.1; 341 aa, + strand): 3-oxoacyl-ACP synthase. predicted role: biosynthetic, additional

Assembly line
Module 1 on Xsze_03183, Xsze_03184, Xsze_03185 (NRPS type1): adenylation selecting isoleucine, leucine, valine. inactive

References: PMID 30886436

See also: BGC0001868